Androgens facilitate SARS-COV2 entry through a TMPRSS2-mediated pathway
Sex differences in COVID-19: the role of androgens in disease severity and progression. Mohamed S. Mohamed, et al. Endocrine. 2020 Nov 11 ;71(1):3-8. PMC7657570, F1

Androgens facilitate SARS-COV2 entry through a TMPRSS2-mediated pathway. Both androgen receptor and ACE2 genes are located on chromosome X. Circulating androgens binds to AR, activating it, which promotes TMPRSS2 transcription. SARS-CoV2 spike proteins are then primed by TMPRSS2, allowing the interaction with ACE2 receptors to enter host cells

Candidate Homo sapiens genes, from OCR of the figure and alias matching: AR, ACE, ACE2, TMPRSS2
